6-methyl-2-(phenylethynyl)pyridine
organism not stated, Comparative Toxicogenomics Database, MeSH C121465

Interactions in context:
- 6-methyl-2-(phenylethynyl)pyridine binds to and results in decreased activity of GRM5 protein (PMID 10854901, 11543761, 12097518)
